# RGCC
Organism: Homo sapiens
Identifier: Q9H4X1
Protein name: Regulator of cell cycle RGCC

Regulation collected from pathway and interaction resources:
CDK1 (Cyclin-dependent kinase 1) acts on RGCC [HINT, HPRD, PhosphoPoint, PhosphoSite, SIGNOR, dbPTM, iPTMnet; PMID 11687586, 19162005, 19690332]
AKT1 (RAC-alpha serine/threonine-protein kinase) acts on RGCC [PhosphoSite, iPTMnet; PMID 19162005]
CCNB1+CDK1 complex activates RGCC [SIGNOR; PMID 11687586]
TP53 (Cellular tumor antigen p53) activates RGCC [SPIKE, Wang; PMID 18431400]
Signalling regulators without a cited paper, each activates RGCC: AKT3 [KEGG]; BMX, DYRK2, PRKACA, PRKCI, TGFB1, TGFBR2 [Wang]; GRK5, TNNI3K [PhosphoNetworks, Wang]
ETV4 (ETS translocation variant 4) induces transcription of RGCC [ExTRI, NTNU.Curated; PMID 21613609]
FOXP3 (Forkhead box protein P3) regulates transcription of RGCC [HTRIdb; PMID 20554955]
HIF1A (Hypoxia-inducible factor 1-alpha) induces transcription of RGCC [GOA; PMID 19652095]
SMAD2 (SMAD family member 2) induces transcription of RGCC [ExTRI, NTNU.Curated; PMID 21613609]
SMAD3 (SMAD family member 3) induces transcription of RGCC [ExTRI, NTNU.Curated; PMID 21613609]
SMAD4 (SMAD family member 4) induces transcription of RGCC [ExTRI, NTNU.Curated; PMID 21613609]
Phosphorylation at Ser45 by AKT1 [PhosphoSite]
Phosphorylation at Ser65 by AKT1 [PhosphoSite]
Phosphorylation at Thr111 by CDK1 [HPRD, PhosphoSite, SIGNOR, dbPTM; PMID 11687586, 19690332]; CCNB1 [SIGNOR; PMID 11687586]

Intercellular roles and location: intracellular